High-throughput cluster 304
Organism: Saccharomyces cerevisiae S288C
Source: YHTP2008, clusters from affinity purification and mass spectrometry

Subunits:
MSL5
MUD2

Related known complex: commitment complex; mRNA splicing